Published model T_Maritima: Anaplerotic Reactions
Organism: Thermotoga maritima MSB8
2 reactions and 3 genes.
The model file names no subsystems; reactions are grouped by the subsystem or pathway that their identifiers have in BiGG, VMH, KEGG or MetaCyc, so a group may be only a fragment of its pathway.

1. malic enzyme (NAD), EC 1.1.1.38, 1.1.1.39
   L-Malate + Nicotinamide adenine dinucleotide → CO2 + Nicotinamide adenine dinucleotide - reduced + Pyruvate  (cytoplasm)
   Genes: TM_0542

2. inorganic diphosphatase, EC 3.6.1.1
   H2O + Diphosphate → H+ + 2 Phosphate  (cytoplasm)
   Genes: TM_0587 or TM_0913

Genes: TM_0542, TM_0587, TM_0913